# D-Alanine metabolism
KEGG reference pathway map00473
Class: Metabolism > Metabolism of other amino acids

Reactions:
  Reaction R00401: L-Alanine <=> D-Alanine [EC 5.1.1.1]. Catalysed by alanine racemase (alr, K01775); Alr-MurF fusion protein (alr-murF, K01798). Genes: E. coli dadX, alr.
  D-Alanine <=> Pyruvate. Reaction R01148: D-Alanine + 2-Oxoglutarate <=> Pyruvate + D-Glutamate [EC 2.6.1.21]. Catalysed by D-alanine transaminase (dat, K00824).
  D-Alanine => D-Alanyl-D-alanine. Reaction R01150: ATP + 2 D-Alanine <=> ADP + Orthophosphate + D-Alanyl-D-alanine [EC 6.3.2.4]. Catalysed by D-alanine-D-alanine ligase (ddl, K01921). Genes: E. coli ddlB, ddlA.
  D-Alanine <=> Pyruvate. Reaction R01344: D-Amino acid + Pyruvate <=> 2-Oxo acid + D-Alanine [EC 2.6.1.21]. Catalysed by D-alanine transaminase (dat, K00824).
  D-Alanine => O-D-Alanyl-poly(ribitol phosphate). Reaction R02718: ATP + D-Alanine + Poly(ribitol phosphate) <=> AMP + Diphosphate + O-D-Alanyl-poly(ribitol phosphate) [EC 6.1.1.13]. Catalysed by D-alanine--poly(phosphoribitol) ligase subunit 1 (dltA, K03367); D-alanine--poly(phosphoribitol) ligase subunit 2 (dltC, K14188).
  D-Alanine => D-Alanyl-alanyl-poly(glycerolphosphate). Reaction R04369: ATP + D-Alanine + Alanyl-poly(glycerolphosphate) <=> ADP + Orthophosphate + D-Alanyl-alanyl-poly(glycerolphosphate) [EC 6.3.2.16]. Enzyme: D-alanine---alanyl-poly(glycerolphosphate) ligase.

Related pathways:
  Glycolysis / Gluconeogenesis (map00010)
  Alanine, aspartate and glutamate metabolism (map00250)
  Selenocompound metabolism (map00450)
  Cyanoamino acid metabolism (map00460)
  D-Arginine and D-ornithine metabolism (map00472)
  Peptidoglycan biosynthesis (map00550)

Cross-references:
  GO: 0046436
